# ITGAV+ITGB3
Organism: Homo sapiens

Receptors in cell-cell communication lists:
ADGRA2 (Adhesion G protein-coupled receptor A2): listed by CellChatDB v2, CellPhoneDB v5, ICELLNET v2, OmniPath ligrecextra; ADGRA signalling; cell-cell contact; Signaling by Integrin; ligand-receptor; Cell adhesion: Adhesion GPCR; PMID 31462748, 16982628, 28968187
ADGRE2 (Adhesion G protein-coupled receptor E2): listed by CellChatDB v2, CellPhoneDB v5, OmniPath ligrecextra; ADGRE signalling; cell-cell contact; Signaling by Integrin; ligand-receptor; PMID 31462748
ADGRE5 (Adhesion G protein-coupled receptor E5): listed by CellChatDB v2, CellPhoneDB v5, ICELLNET v2; ADGRE signalling; cell-cell contact; Signaling by Integrin; ligand-receptor; Cell adhesion: Adhesion GPCR; PMID 31462748, 15576472
ICAM4 (Intercellular adhesion molecule 4): listed by Baccin 2019 (via LIANA)
PECAM1 (Platelet endothelial cell adhesion molecule): listed by Baccin 2019 (via LIANA)